methyl indole-3-acetate interconversion (MetaCyc pathway; reactions matched in BKMS-react)

- indole-3-acetate O-methyltransferase (EC 2.1.1.278) [Arabidopsis thaliana IAMT1]: S-adenosyl-L-methionine + (indol-3-yl)acetate = S-adenosyl-L-homocysteine + methyl (indol-3-yl)acetate
   note: natural substrates
   ids: MetaCyc RXN-9825; SABIO-RK 16098; BRENDA BR50624,BS454620
- carboxylesterase (EC 3.1.1.1) [Homo sapiens CES1, CES2, CES3, CES5A, OVCA2; Mus musculus Ces1c, Ces1d, Ces1e, Ces1f, Ces1, Ces3a, Ces3b, Ces5a, Ovca2; Escherichia coli K-12 frsA; Arabidopsis thaliana CXE11, CXE12, CXE13, CXE16, CXE17, CXE18, CXE1, CXE20, CXE2, CXE3, CXE4, CXE5; Bacillus subtilis subsp. subtilis str. 168 est, nap, ybfK]: methyl (indol-3-yl)acetate + H2O = H+ + (indol-3-yl)acetate + methanol
   note: natural substrates
   ids: MetaCyc RXN-10711; SABIO-RK 16154
Gene names in square brackets are Swiss-Prot proteins with that EC number.